Type: chemical
Organism: Homo sapiens

Targets:
[this chemical] down-regulates PARP1 by chemical inhibition. Other

Regulator: LSM-1988
Identifier: CHEBI:92015